Prep (MGI:MGI:1270863)
Organism: Mus musculus
Type: Gene Ontology causal activity model

Annotated activities:
- Prep acts causally upstream of or within protein metabolic process [direct assay: PMID 10446174]
- Prep has peptidase activity [direct assay: PMID 10446174]
Other statements:
- Prep (located in cytoplasm) [direct assay: PMID 9538240]
- Prep (located in nucleus) [direct assay: PMID 9538240]